# CDC37-HSP90AA1-HSP90AB1-MAP3K11 complex

Organism: Homo sapiens

## Subunits
Hsp90 co-chaperone Cdc37 (CDC37, UniProt Q16543). Co-chaperone that binds to numerous kinases and promotes their interaction with the Hsp90 complex, resulting in stabilization and promotion of their activity
Heat shock protein HSP 90-alpha (HSP90AA1, UniProt P07900). Molecular chaperone that promotes the maturation, structural maintenance and proper regulation of specific target proteins involved for instance in cell cycle control and signal transduction. Undergoes a functional cycle that is linked to its ATPase activity which is essential for its chaperone activity. This cycle probably induces conformational changes in the client proteins, thereby causing their activation. Interacts dynamically with various co-chaperones that modulate its substrate recognition, ATPase cycle and chaperone function (PubMed:11274138, PubMed:15577939, PubMed:15937123, PubMed:27353360, PubMed:29127155). Engages with a range of client protein classes via its interaction with various co-chaperone proteins or complexes, that act as adapters, simultaneously able to interact with the specific client and the central chaperone itself (PubMed:29127155). Recruitment of ATP and co-chaperone followed by client protein forms a functional chaperone. After the completion of the chaperoning process, properly folded client protein and co-chaperone leave HSP90 in an ADP-bound partially open conformation and finally, ADP is released from HSP90 which acquires an open conformation for the next cycle (PubMed:27295069, PubMed:26991466). Apart from its chaperone activity, it also plays a role in the regulation of the transcription machinery. HSP90 and its co-chaperones modulate transcription at least at three different levels (PubMed:25973397). In the first place, they alter the steady-state levels of certain transcription factors in response to various physiological cues(PubMed:25973397). Second, they modulate the activity of certain epigenetic modifiers, such as histone deacetylases or DNA methyl transferases, and thereby respond to the change in the environment (PubMed:25973397). Third, they participate in the eviction of histones from the promoter region of certain genes and thereby turn on gene expression (PubMed:25973397). Binds bacterial lipopolysaccharide (LPS) and mediates LPS-induced inflammatory response, including TNF secretion by monocytes (PubMed:11276205). Antagonizes STUB1-mediated inhibition of TGF-beta signaling via inhibition of STUB1-mediated SMAD3 ubiquitination and degradation (PubMed:24613385).
Heat shock protein HSP 90-beta (HSP90AB1, UniProt P08238). Molecular chaperone that promotes the maturation, structural maintenance and proper regulation of specific target proteins involved for instance in cell cycle control and signal transduction. Undergoes a functional cycle that is linked to its ATPase activity. This cycle probably induces conformational changes in the client proteins, thereby causing their activation. Interacts dynamically with various co-chaperones that modulate its substrate recognition, ATPase cycle and chaperone function.
Mitogen-activated protein kinase kinase kinase 11 (MAP3K11, UniProt Q16584), EC 2.7.11.25. Activates the JUN N-terminal pathway. Required for serum-stimulated cell proliferation and for mitogen and cytokine activation of MAPK14 (p38), MAPK3 (ERK) and MAPK8 (JNK1). Plays a role in mitogen-stimulated phosphorylation and activation of BRAF, but does not phosphorylate BRAF directly. Influences microtubule organization during the cell cycle